Possible Homo sapiens genes, matched automatically to the figure's text: IL18, IL6, TNF, IL12A, IL12B

Caption: The role of caspase-1 in the pathogenesis of inflammatory-induced NCDs. Activation of caspase-1 by internal/external stimuli matures pro-inflammatory cytokines (IL-1β) and gasdermin-D to induce pyroptosis. This initiates inflammatory response and may result in cell injury and/or death, plaque formation and rupture, infiltration to several organs, in turn leading to the development and progression of obesity, atherosclerosis, cardiac remodeling and cancer formation. The release of ROS/RNS from stressed mitochondria may directly oxidize and damage cellular/extracellular proteins, carbohydrates, lipids and nucleic acids that lead to metabolic disturbance. Thus, DNA damage leads to an alteration of signaling pathways (suppression of tumor suppressor genes and promotion of tumor promoter genes) that further results in exacerbation of DNA damage, genomic instability and impairment of DNA repair system. These collectively may promote carcinogenesis. These metabolic disturbances further result in the production of NLRP3 inflammasome stimulatory molecules such as cholesterol crystals, ROS/RNS, damaged cells and ATP, which in turn activates caspase-1 in positive a loop pathway which aggravates the inflammatory process and infiltration of the inflammatory immune cells.
Paper: Role of Caspase-1 in the Pathogenesis of Inflammatory-Associated Chronic Noncommunicable Diseases. Meseret Derbew Molla, et al. J Inflamm Res. 2020;13:749-764. PMC7585796, Figure 2
Pathway figure: Caspase-1 in the pathogenesis of inflammatory-induced NCDs
